Tetrahydrofolate interconversion in Dehalococcoides mccartyi (strain CBDB1)

Class: One-carbon metabolism

Member: Formate--tetrahydrofolate ligase, gene fhs (cbdbA660), UniProt Q3ZX40, EC 6.3.4.3
  (6S)-5,6,7,8-tetrahydrofolate + formate + ATP = (6R)-10-formyltetrahydrofolate + ADP + phosphate [RHEA:20221]
  Evidence for the pathway: by sequence model
Member: Bifunctional protein FolD, gene folD (cbdbA656), UniProt Q3ZX43, EC 1.5.1.5, 3.5.4.9
  (6R)-5,10-methylene-5,6,7,8-tetrahydrofolate + NADP(+) = (6R)-5,10-methenyltetrahydrofolate + NADPH [RHEA:22812]
  (6R)-5,10-methenyltetrahydrofolate + H2O = (6R)-10-formyltetrahydrofolate + H(+) [RHEA:23700]
  Function: Catalyzes the oxidation of 5,10-methylenetetrahydrofolate to 5,10-methenyltetrahydrofolate and then the hydrolysis of 5,10-methenyltetrahydrofolate to 10-formyltetrahydrofolate.
  Evidence for the pathway: by sequence model
Member: Serine hydroxymethyltransferase, gene glyA (cbdbA390), UniProt Q3ZZG3, EC 2.1.2.1
  (6R)-5,10-methylene-5,6,7,8-tetrahydrofolate + glycine + H2O = (6S)-5,6,7,8-tetrahydrofolate + L-serine [RHEA:15481]
  Cofactors: pyridoxal 5'-phosphate
  Location: Cytoplasm
  Function: Catalyzes the reversible interconversion of serine and glycine with tetrahydrofolate (THF) serving as the one-carbon carrier. This reaction serves as the major source of one-carbon groups required for the biosynthesis of purines, thymidylate, methionine, and other important biomolecules. Also exhibits THF-independent aldolase activity toward beta-hydroxyamino acids, producing glycine and aldehydes, via a retro-aldol mechanism.
  Evidence for the pathway: by sequence model
